A drug

## Properties
- Formula: C39H67N5O6
- Exact mass: 701.5091
- Mol weight: 701.98

## Efficacy
- Antineoplastic, Tubulin polymerization inhibitor

## Pathways of the targets
- Gap junction (hsa04540)

This drug is Soblidotin (JAN/INN).
KEGG drug D01919

## Classification
- Target-based classification of drugs > Not elsewhere classified > Cellular process > Cytoskeleton > TUBB

## Cross-references
- CAS: 149606-27-9
- PubChem: 7848981
- ChEBI: 32135
- LigandBox: D01919
- NIKKAJI: J697.490B
